QCR8 (SGD:S000003702)
Organism: Saccharomyces cerevisiae S288C
Type: Gene Ontology causal activity model

Annotated activities:
- QCR8 acts in mitochondrial electron transport, ubiquinol to cytochrome c [PMID 8394810]
- QCR8 acts in aerobic respiration [PMID 8394810]
Other statements:
- QCR8 (located in mitochondrion) [PMID 16823961]
- QCR8 (part of respiratory chain complex III) [PMID 10873857]